Caption: Scheme. Mechanical load-stimulated PDLSCs enhance H2S production to promote M1 macrophage polarization under mechanical stimuli via the activation of the STAT1 signaling pathway, which leads to bone remodeling process during tooth movement
Paper: Mechanical load-induced H2S production by periodontal ligament stem cells activates M1 macrophages to promote bone remodeling and tooth movement via STAT1. Danqing He, et al. Stem Cell Res Ther. 2020;11:112. PMC7071778, F6
Pathway figure: Mechanical load-induced H2S production by periodontal ligament stem cells activates M1 macrophages to promote bone remodeling and tooth movement via STAT1
